Pathway figure: COVID-19 Molecular Pathophysiology: Acetylation of Repurposing Drugs
Paper: COVID-19 Molecular Pathophysiology: Acetylation of Repurposing Drugs. Jong Hoon Lee, et al. Int J Mol Sci. 2022 Nov;23(21):13260. PMC9656873, F3
Candidate Homo sapiens genes, from OCR of the figure and alias matching: ACE2, CGAS, IRF3, TBK1

Caption: Aspirin strongly inhibited cGAS-mediated TBK1–IRF3 signaling. The sensing of cytosolic DNA by cGAS is central to the pathogenesis of several autoinflammatory syndromes and some autoimmune diseases, such as systemic lupus erythematosus (SLE), because the presence of DNA in the cytoplasm is usually a sign of microbial infections and is quickly detected by cGAS, eliciting anti-infection immune responses. However, the chronic activation of cGAS by self-DNA leads to severe autoimmune diseases for which no effective treatment is yet available. The activation of cGAS signaling requires its deacetylation, while acetylation inhibits cGAS activation, and the compulsory acetylation of cGAS by aspirin forcefully suppresses self-DNA–induced autoimmunity, giving aspirin therapeutic potential in this context. Recently, the unique role of the cGAS–stimulator of the STING pathway in orchestrating innate and adaptive immunity has led to vast interest in employing antagonists of the cGAS–STING pathway as SARS-CoV-2 therapeutic adjuvants. The DNA sensor cGAS detects pathogenic or cytosolic nucleic acids and produces the second messenger, 2′3′-cGAMP, which binds to STING. Activated STING dimerizes and translocates from the endoplasmic reticulum (ER) to the Golgi apparatus. STING is ubiquitinated at the Golgi apparatus, an anchor for TBK1. Stimulation of the cGAS–STING pathway by cytosolic nucleic acids can activate interferon regulatory factor 3 (IRF3) and nuclear factor-κB (NF-κB), and promote the transcription of type I interferons (IFNs) and other proinflammatory cytokines, modulating antigen presentation and immune responses. Therefore, cGAS–STING antagonists are promising adjuvants for constructing effective SARS-CoV-2 therapeutics. Acetylation inhibits cGAS activation, and enforced acetylation of cGAS by aspirin robustly suppresses self-DNA–induced autoimmunity. Aspirin inhibited cGAS-mediated IFN production []. The acute or chronic use of ibuprofen and other NSAIDs was not associated with worse COVID-19 disease outcomes []. NSAID use might confer a modest benefit concerning survival []. Early aspirin prescription may be associated with lower odds of in-hospital mortality among hospitalized patients with moderate COVID-19 in 2,446,650 COVID-19–positive patients []. Aspirin is associated with decreased mechanical ventilation, ICU admission, and in-hospital mortality in hospitalized COVID-19 patients. NSAID use might confer a modest benefit concerning survival [].
